# Argininosuccinate lyase (argH, PA5263); also called ASAL, Arginosuccinase

Organism: Pseudomonas aeruginosa PAO1
Location: Cytoplasm (Probable)
General function: Involved in argininosuccinate lyase activity
Specific function: 2-(N(omega)-L-arginino)succinate = fumarate + L-arginine

## Reactions
L-arginino-succinate <=> L-Arginine + Fumaric acid

## Metabolites
Argininosuccinic acid; Fumaric acid; L-Arginine

## Gene Ontology
Function: amidine-lyase activity; argininosuccinate lyase activity; carbon-nitrogen lyase activity; catalytic activity; lyase activity
Process: arginine biosynthetic process; arginine biosynthetic process via ornithine; arginine metabolic process; cellular amino acid and derivative metabolic process; cellular amino acid metabolic process; cellular metabolic process; glutamine family amino acid metabolic process; metabolic process